Functional roles, each with the reactions it catalyses.

DNA topoisomerase I (EC 5.99.1.2)
  (nothing) <=> DNA replication (rxn13783)
Single-stranded DNA-binding protein
  (nothing) <=> DNA replication (rxn13783)

Name of this SEED subsystem: CBSS-205914.5.peg.1403
Class: Clustering-based subsystems > Fage-related, replication